Pathway figure: Novel strategies to prevent the development of multidrug resistance (MDR) in cancer
Paper: Novel strategies to prevent the development of multidrug resistance (MDR) in cancer. Jinglu Wang, et al. Oncotarget. 2017 Oct 13;8(48):84559-84571. PMC5663620, Figure 1
Candidate Homo sapiens genes, from OCR of the figure and alias matching: FAS, ABCB1, BAX

Caption: (1) Drug efflux is increased by the overexpression of ABC transporters during chemotherapy. Curcuminoids and NSC77037 can decrease NF-κB transcription [, ], while PSC833 and BVDU can suppress the ABCB1 gene amplification [, ]. VX710, XR9576, PSC833, NSC23925, Bexarotene, NS-398, Dexrazoxane, Curcuminoid, and P85 directly inhibit the protein expression of P-glycoprotein (Pgp) [, , , ]. (2) Anticancer drugs can become conjugated to glutathione (GSH), leading to their inactivation. This is catalyzed by Glutathione S-transferase (GST), through utilization of the energy derived from ATP hydrolysis. Ethacrynic acid (EA), P85 and selenium compounds can inhibit GST activity [, , ], and selenium compounds even can decrease the level of GSH []. (3) Apoptosis can be initiated through two signaling pathways, the intrinsic pathway (mitochondrial-mediated) and the extrinsic pathway (death receptor-mediated). NSC23925 can inhibit the expression of Bcl-xL, an anti-apoptotic protein, thereby promoting apoptosis [].
